A KEGG ortholog group

Reactions catalysed:
- Ubiquinone + NADH + H+ + 4 H+ <=> Ubiquinol + NAD+ + 4 H+ (R11945)

Pathways:
- Oxidative phosphorylation (map00190)
- Metabolic pathways (map01100)
- Thermogenesis (map04714)
- Retrograde endocannabinoid signaling (map04723)
- Non-alcoholic fatty liver disease (map04932)
- Alzheimer disease (map05010)
- Parkinson disease (map05012)
- Amyotrophic lateral sclerosis (map05014)
- Huntington disease (map05016)
- Prion disease (map05020)
- Pathways of neurodegeneration - multiple diseases (map05022)
- Chemical carcinogenesis - reactive oxygen species (map05208)
- Diabetic cardiomyopathy (map05415)

Modules:
- NADH dehydrogenase (ubiquinone) Fe-S protein/flavoprotein complex, mitochondria (M00143)

Diseases:
- Mitochondrial complex I deficiency (H00473)

Functional classification:
- Enzymes > 7. Translocases > 7.1  Catalysing the translocation of protons > 7.1.1  Linked to oxidoreductase reactions > 7.1.1.2  NADH:ubiquinone reductase (H+-translocating)

Name of this ortholog: NADH dehydrogenase (ubiquinone) Fe-S protein 3
KEGG ortholog K03936
Symbol: NDUFS3
EC: 7.1.1.2

Genes in model organisms:
- Homo sapiens (human): NDUFS3
- Mus musculus (house mouse): Ndufs3
- Drosophila melanogaster (fruit fly): ND-30
- Caenorhabditis elegans (nematode): nuo-2
- Arabidopsis thaliana (thale cress): nad9
- Rattus norvegicus (rat): Ndufs3
- Danio rerio (zebrafish): ndufs3
- Oryza sativa japonica (Japanese rice): nad9

Cross-references:
- GO: 0008137
- TC: 3.D.1.6

References:
- Loeffen J et al. cDNA sequence and chromosomal localization of the remaining three human nuclear encoded iron sulphur protein (IP) subunits of complex I: the human IP fraction is completed. Biochem Biophys Res Commun 247:751-8 (1998) PMID:9647766
